# C-C motif chemokine 2
KEGG ortholog K14624
Symbol: CCL2, MCP1

Pathways
* Cytokine-cytokine receptor interaction (map04060)
* Viral protein interaction with cytokine and cytokine receptor (map04061)
* Chemokine signaling pathway (map04062)
* NOD-like receptor signaling pathway (map04621)
* IL-17 signaling pathway (map04657)
* TNF signaling pathway (map04668)
* AGE-RAGE signaling pathway in diabetic complications (map04933)
* Yersinia infection (map05135)
* Chagas disease (map05142)
* Malaria (map05144)
* Human cytomegalovirus infection (map05163)
* Influenza A (map05164)
* Herpes simplex virus 1 infection (map05168)
* Coronavirus disease - COVID-19 (map05171)
* Rheumatoid arthritis (map05323)
* Lipid and atherosclerosis (map05417)
* Fluid shear stress and atherosclerosis (map05418)

Diseases
* Tuberculosis (H00342)
* HIV infection (H01563)
* Neural tube defects (H02563)

Functional classification
* KEGG Orthology (KO) > Brite Hierarchies > Protein families: signaling and cellular processes > Cytokines and neuropeptides
* KEGG Orthology (KO) > Brite Hierarchies > Protein families: signaling and cellular processes > Glycosaminoglycan binding proteins
* Cytokines and neuropeptides > Cytokines > Chemokines
* Glycosaminoglycan binding proteins > Heparan sulfate / Heparin > Chemokines

Genes in model organisms
* Homo sapiens (human): CCL2
* Mus musculus (house mouse): Ccl12, Ccl2
* Rattus norvegicus (rat): Ccl2, Ccl12

References
* Furutani Y et al. Cloning and sequencing of the cDNA for human monocyte chemotactic and activating factor (MCAF). Biochem Biophys Res Commun 159:249-55 (1989) PMID:2923622
